# 5-epi-Valiolol 7-phosphate
KEGG compound C21204

[Properties]
  Formula: C7H15O9P
  Exact mass: 274.0454
  Mol weight: 274.16

[Reactions]
  5-epi-Valiolone 7-phosphate + NADH + H+ <=> 5-epi-Valiolol 7-phosphate + NAD+ (R11243, EC 1.1.1.-)
  5-epi-Valiolol 7-phosphate <=> 1-epi-Valienol 7-phosphate (R11244)

[Pathways]
  Acarbose and validamycin biosynthesis (map00525)
  Metabolic pathways (map01100)
  Biosynthesis of secondary metabolites (map01110)

[Modules]
  Acarbose biosynthesis, sedoheptulopyranose-7P => acarbose (M00814)

[Cross-references]
  PubChem: 315431319
  ChEBI: 176913
